phosphoribokinase
Rhea reaction RHEA:21216

Enzyme classification: EC 2.7.1.18, phosphoribokinase
Equation: D-ribose 5-phosphate + ATP = alpha-D-ribose 1,5-bisphosphate + ADP + H(+)
Left side:
- D-ribose 5-phosphate [D-ribofuranose 5-phosphate(2−)]: CHEBI:78346; formula C5H9O8P, charge -2; SMILES O=P([O-])([O-])OC[C@H]1OC(O)[C@H](O)[C@@H]1O
- ATP [ATP(4−)]: CHEBI:30616; formula C10H12N5O13P3, charge -4; SMILES Nc1ncnc2c1ncn2[C@@H]1O[C@H](COP(=O)([O-])OP(=O)([O-])OP(=O)([O-])[O-])[C@@H](O)[C@H]1O
Right side:
- alpha-D-ribose 1,5-bisphosphate [α-D-ribose 1,5-bisphosphate(4−)]: CHEBI:68688; formula C5H8O11P2, charge -4; SMILES O=P([O-])([O-])OC[C@H]1O[C@H](OP(=O)([O-])[O-])[C@H](O)[C@@H]1O
- ADP [ADP(3−)]: CHEBI:456216; formula C10H12N5O10P2, charge -3; SMILES Nc1ncnc2c1ncn2[C@@H]1O[C@H](COP(=O)([O-])OP(=O)([O-])[O-])[C@@H](O)[C@H]1O
- H(+) [hydron]: CHEBI:15378; formula H, charge 1; SMILES [H+]
Reaction SMILES (left to right): O=P([O-])([O-])OC[C@H]1OC(O)[C@H](O)[C@@H]1O.NC1=NC=NC2=C1N=CN2[C@@H]1O[C@H](COP(=O)([O-])OP(=O)([O-])OP(=O)([O-])[O-])[C@@H](O)[C@H]1O>>O=P([O-])([O-])OC[C@H]1O[C@H](OP(=O)([O-])[O-])[C@H](O)[C@@H]1O.NC1=NC=NC2=C1N=CN2[C@@H]1O[C@H](COP(=O)([O-])OP(=O)([O-])[O-])[C@@H](O)[C@H]1O.[H+]
Status: approved, chemically balanced.
Gene Ontology function: GO:0050195 phosphoribokinase activity
Cross-references: MetaCyc PHOSPHORIBOKINASE-RXN; KEGG R01050

Literature: PMID:13115434, PMID:5432805
